ALK-positive histiocytosis: a new clinicopathologic spectrum highlighting neurologic involvement and responses to ALK inhibition
ALK-positive histiocytosis: a new clinicopathologic spectrum highlighting neurologic involvement and responses to ALK inhibition. Paul G. Kemps, et al. Blood. 2022 Jan 13;139(2):256-280. PMC8759533, F1

Schematic overview of downstream ALK signaling through MAPK and PI3K/AKT/mTOR signaling pathways. ALK is a classical receptor tyrosine kinase consisting of an extracellular ligand-binding domain, a transmembrane domain, and an intracellular tyrosine kinase domain. In ALK fusions such as KIF5B-ALK, the amino-terminal fusion partner is fused to the intracellular tyrosine kinase domain of ALK, leading to constitutive activation of downstream signaling, including RAS-RAF-MEK-ERK (MAPK) and PI3K/AKT/mTOR signaling pathways. MAPK pathway activation ultimately leads to phosphorylation of downstream ERK, which can enter the nucleus and increase the transcription of various effector genes, including the gene encoding for Cyclin D1 (CCND1). Translation of CCND1 messenger RNA to the Cyclin D1 protein is mTOR-dependent. Figure adapted from Emile et al, with permission from the authors.

Candidate Homo sapiens genes, from OCR of the figure and alias matching: MTOR, CBL, CCND1, PTPN11, ALK
